Rab33a: innate immunity interactions
Curated in InnateDB. Organism: Mus musculus.

Rab33a physically interacts with Atg16l1 (physical interaction). pull down, PMID 18448665